Equation: cytidine(32) in tRNA + S-adenosyl-L-methionine = 2'-O-methylcytidine(32) in tRNA + S-adenosyl-L-homocysteine + H(+)
Left side:
- cytidine(32) in tRNA: GENERIC:10288; reactive part CMP residue (CHEBI:82748, position 32)
- S-adenosyl-L-methionine [S-adenosyl-L-methionine zwitterion]: CHEBI:59789; formula C15H23N6O5S, charge 1; SMILES C[S+](CC[C@H]([NH3+])C(=O)[O-])C[C@H]1O[C@@H](n2cnc3c(N)ncnc32)[C@H](O)[C@@H]1O
Right side:
- 2'-O-methylcytidine(32) in tRNA: GENERIC:10289; reactive part 2'-O-methylcytidine 5'-phosphate residue (CHEBI:74495, position 32)
- S-adenosyl-L-homocysteine [S-adenosyl-L-homocysteine zwitterion]: CHEBI:57856; formula C14H20N6O5S, charge 0; SMILES Nc1ncnc2c1ncn2[C@@H]1O[C@H](CSCC[C@H]([NH3+])C(=O)[O-])[C@@H](O)[C@H]1O
- H(+) [hydron]: CHEBI:15378; formula H, charge 1; SMILES [H+]
Reaction SMILES (left to right): *O[C@H]1[C@@H](O)[C@H](N2C=CC(N)=NC2=O)O[C@@H]1COP(*)(=O)[O-].C[S+](CC[C@H]([NH3+])C(=O)[O-])C[C@H]1O[C@@H](N2C=NC3=C2N=CN=C3N)[C@H](O)[C@@H]1O>>*O[C@H]1[C@@H](OC)[C@H](N2C=CC(N)=NC2=O)O[C@@H]1COP(*)(=O)[O-].NC1=NC=NC2=C1N=CN2[C@@H]1O[C@H](CSCC[C@H]([NH3+])C(=O)[O-])[C@@H](O)[C@H]1O.[H+]
Status: approved, chemically balanced.
Specific form of: a ribonucleotide in RNA + S-adenosyl-L-methionine = a 2'-O-methylribonucleotide in RNA + S-adenosyl-L-homocysteine + H(+) (RHEA:58956)

Enzymes curated in Swiss-Prot (31 proteins, 31 organisms):
- Drosophila melanogaster (Fruit fly): Trm7-32 (Q9VEP1; experimental; PMID:31943105)
- Escherichia coli (strain K12): trmJ (P0AE01; experimental; PMID:16848900, PMID:24951554, PMID:26202969)
- Pseudomonas aeruginosa (strain UCBPP-PA14): trmJ (A0A0H2ZF87; experimental; PMID:27683218)
- Sulfolobus acidocaldarius (strain ATCC 33909 / DSM 639 / JCM 8929 / NBRC 15157 / NCIMB 11770): trmJ (Q4JB16; experimental; PMID:24951554)
- Citrobacter koseri (strain ATCC BAA-895 / CDC 4225-83 / SGSC4696): trmJ (A8AD50; by similarity)
- Cronobacter sakazakii (strain ATCC BAA-894) (Enterobacter sakazakii): trmJ (A7MGX5; by similarity)
- Escherichia coli (strain UTI89 / UPEC): trmJ (Q1R8K0; by similarity)
- Escherichia coli O157:H7: trmJ (Q8XA83; by similarity)
- Escherichia coli O1:K1 / APEC: trmJ (A1AE69; by similarity)
- Escherichia coli O6:H1 (strain CFT073 / ATCC 700928 / UPEC): trmJ (P0AE02; by similarity)
- Escherichia coli O6:K15:H31 (strain 536 / UPEC): trmJ (Q0TEV3; by similarity)
- Klebsiella pneumoniae subsp. pneumoniae (strain ATCC 700721 / MGH 78578): trmJ (A6TCF3; by similarity)
- Methanocaldococcus jannaschii (strain ATCC 43067 / DSM 2661 / JAL-1 / JCM 10045 / NBRC 100440) (Methanococcus jannaschii): trmJ (Q58871; by similarity)
- Pectobacterium atrosepticum (strain SCRI 1043 / ATCC BAA-672) (Erwinia carotovora subsp. atroseptica): trmJ (Q6D257; by similarity)
- Photorhabdus laumondii subsp. laumondii (strain DSM 15139 / CIP 105565 / TT01) (Photorhabdus luminescens subsp. laumondii): trmJ (Q7N222; by similarity)
- Salmonella choleraesuis (strain SC-B67): trmJ (Q57LG7; by similarity)
- Salmonella paratyphi A (strain ATCC 9150 / SARB42): trmJ (Q5PNG3; by similarity)
- Salmonella typhi: trmJ (P66975; by similarity)
- Salmonella typhimurium (strain LT2 / SGSC1412 / ATCC 700720): trmJ (P66974; by similarity)
- Shigella boydii serotype 4 (strain Sb227): trmJ (Q31XV8; by similarity)
- Shigella dysenteriae serotype 1 (strain Sd197): trmJ (Q32D32; by similarity)
- Shigella flexneri: trmJ (P0AE03; by similarity)
- Shigella flexneri serotype 5b (strain 8401): trmJ (Q0T1Y7; by similarity)
- Shigella sonnei (strain Ss046): trmJ (Q3YZ20; by similarity)
- Sodalis glossinidius (strain morsitans): trmJ (Q2NS29; by similarity)
- Yersinia enterocolitica serotype O:8 / biotype 1B (strain NCTC 13174 / 8081): trmJ (A1JKQ0; by similarity)
- Yersinia pestis: trmJ (Q7CJN8; by similarity)
- Yersinia pestis (strain Pestoides F): trmJ (A4TMV6; by similarity)
- Yersinia pestis bv. Antiqua (strain Antiqua): trmJ (Q1C5G8; by similarity)
- Yersinia pestis bv. Antiqua (strain Nepal516): trmJ (Q1CKB1; by similarity)
- Yersinia pseudotuberculosis serotype I (strain IP32953): trmJ (Q667X9; by similarity)

Literature: PMID:16848900, PMID:27683218

Enzyme classification: EC 2.1.1.200, tRNA (cytidine(32)/uridine(32)-2'-O)-methyltransferase
Gene Ontology function: GO:0106339 tRNA (cytidine(32)-2'-O-ribose)-methyltransferase activity
Cross-references: EcoCyc RXN-11866; MetaCyc RXN-11866
Rhea entry RHEA:42932.
